quercetin 3-O-glucuronide
organism not stated, Comparative Toxicogenomics Database, MeSH C443401

Effects on cell and tissue processes:
- quercetin 3-O-glucuronide inhibits the reaction [VEGFA protein results in increased angiogenesis], in Cornea (PMID 16611395)
- quercetin 3-O-glucuronide inhibits the reaction [VEGFA protein results in increased cell chemotaxis], in Endothelial Cells (PMID 16611395)
- quercetin 3-O-glucuronide inhibits the reaction [VEGFA protein results in increased cell population proliferation], in Endothelial Cells (PMID 16611395)
